Organism: Homo sapiens
Source: PhosphoSitePlus disease-associated sites

Proteins with increased modification (2):
- AKT1 (AKT serine/threonine kinase 1): S473-p increased; PMID 15743786
- CDKN1B (cyclin dependent kinase inhibitor 1B): T157-p increased; T198-p increased; PMID 15743786

Disease: anaplastic thyroid carcinoma
